L-phenylalanine degradation III (MetaCyc pathway; reactions matched in BKMS-react)

1. L-phenylalanine + pyruvate = phenylpyruvate + L-alanine
   enzyme: alanine-oxo-acid transaminase (EC 2.6.1.12); glutamine-pyruvate transaminase (EC 2.6.1.15); alanine-glyoxylate transaminase (EC 2.6.1.44) [Homo sapiens AGXT, AGXT2; Mus musculus Agxt, Agxt2; Saccharomyces cerevisiae S288C AGX1; Arabidopsis thaliana AGT2, AGT3, At3g08860, GGAT1, GGAT2, AGT1]; serine-pyruvate transaminase (EC 2.6.1.51) [Homo sapiens AGXT; Mus musculus Agxt; Arabidopsis thaliana AGT1]; aromatic-amino-acid transaminase (EC 2.6.1.57) [Saccharomyces cerevisiae S288C ARO8, ARO9; Escherichia coli K-12 tyrB]; phenylalanine(histidine) transaminase (EC 2.6.1.58); glutamine-phenylpyruvate transaminase (EC 2.6.1.64) [Homo sapiens KYAT1; Mus musculus Kyat1]
   note: natural substrates
   ids: KEGG R00692; MetaCyc 2.6.1.58-RXN; SABIO-RK 1072; BRENDA BR47420
2. L-phenylalanine + 2-oxoglutarate = phenylpyruvate + L-glutamate
   enzyme: aspartate transaminase (EC 2.6.1.1) [Homo sapiens GOT1L1, GOT1, GOT2; Mus musculus Got1l1, Got1, Got2; Saccharomyces cerevisiae S288C AAT2, AAT1; Escherichia coli K-12 aspC; Arabidopsis thaliana ASP1, ASP2, ASP3, ASP4, ASP5, PAT; Bacillus subtilis subsp. subtilis str. 168 aspB, yhdR]; diiodotyrosine transaminase (EC 2.6.1.24); tryptophan transaminase (EC 2.6.1.27) [Arabidopsis thaliana ISS1, TAA1, TAR1, TAR2]; 2-aminoadipate transaminase (EC 2.6.1.39) [Homo sapiens AADAT; Mus musculus Aadat; Saccharomyces cerevisiae S288C ARO8]; branched-chain-amino-acid transaminase (EC 2.6.1.42) [Homo sapiens BCAT1, BCAT2; Mus musculus Bcat1, Bcat2; Saccharomyces cerevisiae S288C BAT1, BAT2; Escherichia coli K-12 ilvE; Arabidopsis thaliana BCAT1, BCAT2, BCAT3, BCAT5, BCAT6; Bacillus subtilis subsp. subtilis str. 168 ilvE, ilvK]; tyrosine transaminase (EC 2.6.1.5) [Homo sapiens TAT; Mus musculus Tat; Arabidopsis thaliana ISS1, TAT]; aromatic-amino-acid transaminase (EC 2.6.1.57) [Saccharomyces cerevisiae S288C ARO8, ARO9; Escherichia coli K-12 tyrB]; aromatic-amino-acid-glyoxylate transaminase (EC 2.6.1.60); glutamine-phenylpyruvate transaminase (EC 2.6.1.64) [Homo sapiens KYAT1; Mus musculus Kyat1]; kynurenine-oxoglutarate transaminase (EC 2.6.1.7) [Homo sapiens AADAT, GOT2, KYAT1, KYAT3; Mus musculus Aadat, Got2, Kyat1, Kyat3; Saccharomyces cerevisiae S288C ARO9, BNA3]; aspartate-phenylpyruvate transaminase (EC 2.6.1.70); glutamate-prephenate aminotransferase (EC 2.6.1.79) [Arabidopsis thaliana PAT]; histidinol-phosphate transaminase (EC 2.6.1.9) [Saccharomyces cerevisiae S288C HIS5; Escherichia coli K-12 hisC; Arabidopsis thaliana HISN6A, HISN6B; Bacillus subtilis subsp. subtilis str. 168 hisC]; 2-aminobutyrate-2-oxoglutarate transaminase (EC 2.6.1.B23)
   note: Evidence suggests that in mammals mitochondrial aspartate aminotransferase (EC 2.6.1.1) catalyzes this reaction in the degradation of |FRAME: PHE| |CITS: [4623131] [16640556] [17442055]|.; natural substrates
   ids: KEGG R00694; MetaCyc RXN-10814; SABIO-RK 1074; BRENDA BS353519
3. phenylethanol + NAD+ = phenylacetaldehyde + NADH
   enzyme: alcohol dehydrogenase (EC 1.1.1.1) [Homo sapiens ADH1A, ADH1B, ADH1C, ADH6, ADH7, ADH5; Mus musculus Adh1, Adh7, Adh5; Saccharomyces cerevisiae S288C ADH1, ADH2, ADH3, ADH4, ADH5, SFA1; Escherichia coli K-12 yiaY, adhE, adhP, eutG, frmA; Arabidopsis thaliana ADH1, At1g22430, At1g22440, At1g32780, At1g64710, At4g22110, At5g24760, At5g42250, ADH2]; indole-3-acetaldehyde reductase (NADH) (EC 1.1.1.190); alcohol dehydrogenase [NAD(P)+] (EC 1.1.1.71) [Homo sapiens CBR1; Mus musculus Cbr1]; aryl-alcohol dehydrogenase (EC 1.1.1.90) [Homo sapiens ADH1B, ADH1C]; (S)-specific secondary alcohol dehydrogenase (EC 1.1.1.B3)
   note: natural substrates
   ids: KEGG R02611; MetaCyc RXN-7700; SABIO-RK 2516; BRENDA BS186840
4. phenylpyruvate = phenylacetaldehyde + CO2
   enzyme:  (EC 4.1.1); pyruvate decarboxylase (EC 4.1.1.1) [Arabidopsis thaliana PDC1, PDC2, PDC3, PDC4]; phenylpyruvate decarboxylase (EC 4.1.1.43) [Saccharomyces cerevisiae S288C ARO10, PDC1, PDC5, PDC6]; benzoylformate decarboxylase (EC 4.1.1.7); branched-chain-2-oxoacid decarboxylase (EC 4.1.1.72) [Saccharomyces cerevisiae S288C ARO10, PDC1, PDC5, PDC6, THI3]; indolepyruvate decarboxylase (EC 4.1.1.74) [Saccharomyces cerevisiae S288C ARO10, PDC1, PDC5, PDC6]
   note: natural substrates
   ids: KEGG R01377; MetaCyc PHENYLPYRUVATE-DECARBOXYLASE-RXN; BRENDA BR303
Gene names in square brackets are Swiss-Prot proteins with that EC number.